TCHH (Homo sapiens): relations recorded in Comparative Toxicogenomics Database

TCHH is affected by 2,3,7,8-tetrachlorodibenzodioxine [PMID 19933214, 21998131, 23152189]; Aflatoxin B2 alpha [PMID 30157460]; Arsenic [PMID 32525701]; BKM120 [PMID 36139627]; N(alpha)-methyl-L-tryptophan [PMID 31054353]; aldehyde [PMID 25014914]; all-trans-retinoic acid [PMID 23830798, 25240866]; benzo[a]pyrene [PMID 22316170, 27901495]; benzo[e]pyrene [PMID 30157460]; bisphenol F [PMID 33476716]; butanal [PMID 26079696]; fulvestrant [PMID 31601247]; methapyrilene [PMID 30157460]; pentanal [PMID 26079696]; propanal [PMID 26079696]; silicon dioxide [PMID 23806026, 25895662]; sotorasib [PMID 36139627]; trametinib [PMID 36139627]; valproic acid [PMID 29154799].